DTTP biosynthesis in Staphylococcus aureus (strain Mu3 / ATCC 700698)

Class: Pyrimidine metabolism

Member: Thymidylate synthase, gene thyA (SAHV_1415), UniProt A7X2B3, EC 2.1.1.45
  dUMP + (6R)-5,10-methylene-5,6,7,8-tetrahydrofolate = 7,8-dihydrofolate + dTMP [RHEA:12104]
  Location: Cytoplasm
  Evidence for the pathway: by sequence model
